Candidate Homo sapiens genes, from OCR of the figure and alias matching: TP53, KIT, CDH1, SRC, PTEN, BRAF, BAD, MDM2, MITF, CDK4, E2F1, RB1

Caption: Mutations affecting the upstream oncogenes KIT and PDGFRA were only found in the genital melanoma cases and were not found in any of the genital nevi. Conversely, mutations found in atypical genital nevi such as BRAF, which is also common in sun-exposed melanomas, were not found in any of the genital melanomas. The proteins affected by these mutations are highlighted in blue.
Paper: Non-overlapping Clinical and Mutational Patterns in Melanomas from the Female Genital Tract and Atypical Genital Nevi. Oriol Yélamos, et al. J Invest Dermatol. ;136(9):1858-1865. PMC5031419, F4
Pathway figure: Non-overlapping Clinical and Mutational Patterns in Melanomas from the Female Genital Tract and Atypical Genital Nevi
